iEcE24377_1341: Tyrosine, Tryptophan, and Phenylalanine Metabolism
Organism: Escherichia coli O139:H28 str. E24377A
23 reactions and 24 genes.

- D-Erythrose 4-phosphate + H2O + Phosphoenolpyruvate -> 2-Dehydro-3-deoxy-D-arabino-heptonate 7-phosphate + Phosphate in the cytosol. 3-deoxy-D-arabino-heptulosonate 7-phosphate synthetase (EC 2.5.1.54), encoded by aroF [EcE24377A_2885] or aroG [EcE24377A_0781] or aroH [EcE24377A_1922].
- 2-Dehydro-3-deoxy-D-arabino-heptonate 7-phosphate -> 3-Dehydroquinate + Phosphate in the cytosol. 3-dehydroquinate synthase (EC 4.2.3.4), encoded by aroB [EcE24377A_3859].
- 3-Dehydroquinate -> 3-Dehydroshikimate + H2O in the cytosol. 3-dehydroquinate dehydratase, irreversible (EC 4.2.1.10), encoded by aroD [EcE24377A_1909].
- 3-Dehydroshikimate + H+ + NADPH <-> NADP+ + Shikimate in the cytosol. Shikimate dehydrogenase (EC 1.1.1.25, 1.1.1.282), encoded by EcE24377A_1908 or aroE [EcE24377A_3764].
- ATP + Shikimate -> ADP + H+ + Shikimate 5-phosphate in the cytosol. Shikimate kinase (EC 2.7.1.71), encoded by aroK [EcE24377A_3860] or aroL [EcE24377A_0415].
- Phosphoenolpyruvate + Shikimate 5-phosphate <-> 5-O-(1-Carboxyvinyl)-3-phosphoshikimate + Phosphate in the cytosol. 3-phosphoshikimate 1-carboxyvinyltransferase (EC 2.5.1.19), encoded by aroA [EcE24377A_1005].
- 5-O-(1-Carboxyvinyl)-3-phosphoshikimate -> Chorismate + Phosphate in the cytosol. Chorismate synthase (EC 4.2.3.5), encoded by aroC [EcE24377A_2624].
- Chorismate + L-Glutamine -> Anthranilate + L-Glutamate + H+ + Pyruvate in the cytosol. Anthranilate synthase (EC 4.1.3.27), encoded by trpD [EcE24377A_1462] and trpE [EcE24377A_1463].
- Acetyl-CoA + Anthranilate -> N-Acetylanthranilate + CoA in the cytosol. Acetyl-CoA:anthranilate acetyltransferase, encoded by EcE24377A_1644.
- Anthranilate + 5-Phospho-alpha-D-ribose 1-diphosphate -> Diphosphate + N-(5-Phospho-D-ribosyl)anthranilate in the cytosol. Anthranilate phosphoribosyltransferase (EC 2.4.2.18), encoded by trpD [EcE24377A_1462].
- N-(5-Phospho-D-ribosyl)anthranilate -> 1-(2-Carboxyphenylamino)-1-deoxy-D-ribulose 5-phosphate in the cytosol. Phosphoribosylanthranilate isomerase (irreversible) (EC 5.3.1.24), encoded by trpC [EcE24377A_1461].
- 1-(2-Carboxyphenylamino)-1-deoxy-D-ribulose 5-phosphate + H+ -> C'-(3-Indolyl)-glycerol 3-phosphate + CO2 + H2O in the cytosol. Indole-3-glycerol-phosphate synthase (EC 4.1.1.48), encoded by trpC [EcE24377A_1461].
- C'-(3-Indolyl)-glycerol 3-phosphate + L-Serine -> Glyceraldehyde 3-phosphate + H2O + L-Tryptophan in the cytosol. Tryptophan synthase (indoleglycerol phosphate) (EC 4.2.1.20), encoded by trpA [EcE24377A_1459] and trpB [EcE24377A_1460].
- H2O + L-Tryptophan <-> Indole + Ammonium + Pyruvate in the cytosol. Tryptophanase (L-tryptophan) (EC 4.1.99.1), encoded by tnaA [EcE24377A_4217].
- Indole + L-Serine -> H2O + L-Tryptophan in the cytosol. Tryptophan synthase (indole) (EC 4.2.1.122, 4.2.1.20), encoded by trpA [EcE24377A_1459] and trpB [EcE24377A_1460].
- C'-(3-Indolyl)-glycerol 3-phosphate -> Glyceraldehyde 3-phosphate + Indole in the cytosol. Tryptophan synthase (indoleglycerol phosphate) (EC 4.1.2.8, 4.2.1.20), encoded by trpA [EcE24377A_1459] and trpB [EcE24377A_1460].
- 2-Oxoglutarate + L-Phenylalanine <-> L-Glutamate + Phenylpyruvate in the cytosol. Phenylalanine transaminase (EC 2.6.1.57, 2.6.1.5, 2.6.1.9, 2.6.1.1), encoded by tyrB [EcE24377A_4606] or aspC [EcE24377A_1027] or ilvE [EcE24377A_4281].
- 2-Oxoglutarate + L-Tyrosine <-> 3-(4-Hydroxyphenyl)pyruvate + L-Glutamate in the cytosol. Tyrosine transaminase (EC 2.6.1.57, 2.6.1.5, 2.6.1.9, 2.6.1.1), encoded by tyrB [EcE24377A_4606] or aspC [EcE24377A_1027].
- Chorismate -> Prephenate in the cytosol. Chorismate mutase (EC 5.4.99.5), encoded by pheA [EcE24377A_2883] or tyrA [EcE24377A_2884].
- NAD+ + Prephenate -> 3-(4-Hydroxyphenyl)pyruvate + CO2 + NADH in the cytosol. Prephenate dehydrogenase (EC 1.3.1.12), encoded by tyrA [EcE24377A_2884].
- H+ + Prephenate -> CO2 + H2O + Phenylpyruvate in the cytosol. Prephenate dehydratase (EC 4.2.1.91, 4.2.1.51), encoded by pheA [EcE24377A_2883].
- NAD+ + Quinate <-> 3-Dehydroquinate + 2 H+ + NADH in the cytosol. Quinate dehydrogenase (EC 1.1.1.24, 1.1.1.282), encoded by EcE24377A_1908.
- H2O + Phosphotyrosine -> Phosphate + L-Tyrosine in the periplasm. Phospho-L-tyrosine phosphatase (periplasmic), encoded by aphA [EcE24377A_4607].